gossypol-6,6'-dimethyl ether (cpd25718) in ModelSEED biochemistry

formula C32H34O8, charge 0, mass 546.0; SMILES COc1c(O)c(C=O)c2c(O)c(-c3c(C)cc4c(C(C)C)c(OC)c(O)c(C=O)c4c3O)c(C)cc2c1C(C)C; InChIKey OUHOXIPLBJIWEG-UHFFFAOYSA-N

MetaCyc CPD-9527

Formed in:
- 2 hemigossypol-6-methyl ether => 2 H+ + gossypol-6,6'-dimethyl ether (rxn25330)
- Acceptor + 2 hemigossypol-6-methyl ether <=> gossypol-6,6'-dimethyl ether + Donor-H2 (rxn44888)
- O2 + 4 hemigossypol-6-methyl ether => 2 H2O + 2 gossypol-6,6'-dimethyl ether (rxn59588)